Lrrc32 (MGI:MGI:93882)
Organism: Mus musculus
Type: Gene Ontology causal activity model

Annotated activities:
- Lrrc32 acts causally upstream of or within negative regulation of activated T cell proliferation [direct assay: PMID 18628982]
- Lrrc32 acts causally upstream of or within negative regulation of cytokine production [direct assay: PMID 18628982]
- Lrrc32 acts causally upstream of or within positive regulation of gene expression [direct assay: PMID 18628982]